MNXR177013: RXN-7835.c

Reaction: a (2E,4Z)-dienoyl-CoA (MNXM14354) + NADPH (MNXM738702) = NADP(+) (MNXM5) + Trans-3-enoyl-CoAs (MNXM683722)
Not balanced or not checked.
Compounds:
- a (2E,4Z)-dienoyl-CoA (MNXM14354; chebi:85099), C26H35N7O17P3S*, charge -4, SMILES [*]/C=C\C=C\C(=O)SCCNC(=O)CCNC(=O)[C@H](O)C(C)(C)COP(=O)([O-])OP(=O)([O-])OC[C@H]1O[C@@H](N2C=NC3=C2N=CN=C3N)[C@H](O)[C@@H]1OP(=O)([O-])[O-]
- NADPH (MNXM738702; chebi:57783), C21H26N7O17P3, charge -4, SMILES NC(=O)C1=CN([C@@H]2O[C@H](COP(=O)([O-])OP(=O)([O-])OC[C@H]3O[C@@H](N4C=NC5=C4N=CN=C5N)[C@H](OP(=O)([O-])[O-])[C@@H]3O)[C@@H](O)[C@H]2O)C=CC1
- NADP(+) (MNXM5; chebi:58349), C21H25N7O17P3, charge -3, SMILES NC(=O)C1=CC=C[N+]([C@@H]2O[C@H](COP(=O)([O-])OP(=O)([O-])OC[C@H]3O[C@@H](N4C=NC5=C4N=CN=C5N)[C@H](OP(=O)([O-])[O-])[C@@H]3O)[C@@H](O)[C@H]2O)=C1
- Trans-3-enoyl-CoAs (MNXM683722; seedM:cpd28272), C25H35N7O17P3S*, charge -4, SMILES [*]/C=C/CC(=O)SCCNC(=O)CCNC(=O)[C@H](O)C(C)(C)COP(=O)([O-])OP(=O)([O-])OC[C@H]1O[C@@H](N2C=NC3=C(N)N=CN=C32)[C@H](O)[C@@H]1OP(=O)([O-])[O-]
EC numbers: 1.3.1.34 (2,4-dienoyl-CoA reductase [(2E)-enoyl-CoA-producing])

The same reaction in each source database:
- ModelSEED rxn24470 (RXN-7835.c): NADPH + 2-trans-4-cis-dienoyl-CoAs = NADP + H+ + Trans-3-enoyl-CoAs
- ModelSEED rxn28370 (RXN-7835.x): NADPH + 2-trans-4-cis-dienoyl-CoAs = NADP + Trans-3-enoyl-CoAs
